# mmu-miR-5113

Organism: Mus musculus
Source: miRTarBase
Content: experimentally tested microRNA to target interactions; genes are those of the organism named

Weak evidence from HITS-CLIP, PMID 19536157 (1):
- Tedc1 (tubulin epsilon and delta complex 1)

Weak evidence from HITS-CLIP, PMID 21258322 (27):
- Cdk7 (cyclin dependent kinase 7)
- Clptm1 (cleft lip and palate associated transmembrane protein 1)
- Crkl (Crk like proto-oncogene, adaptor protein)
- Dph7 (diphthamine biosynethesis 7)
- Drgx (dorsal root ganglia homeobox)
- Gng2 (guanine nucleotide binding protein (G protein), gamma 2)
- Hbp1 (high mobility group box transcription factor 1)
- Mrpl17 (mitochondrial ribosomal protein L17)
- Mylk (myosin, light polypeptide kinase)
- Nxpe2 (neurexophilin and PC-esterase domain family, member 2)
- Pdzd8 (PDZ domain containing 8)
- Ppp1r2 (protein phosphatase 1, regulatory inhibitor subunit 2)
- Prdx1 (peroxiredoxin 1)
- Psmb11 (proteasome (prosome, macropain) subunit, beta type, 11)
- Rbm41 (RNA binding motif protein 41)
- Rigi (RNA sensor RIG-I)
- Rmi2 (RecQ mediated genome instability 2)
- Scfd2 (Sec1 family domain containing 2)
- Slc52a2 (solute carrier protein 52, member 2)
- Synj2bp (synaptojanin 2 binding protein)
- Tmem278 (transmembrane protein 278)
- Ulk3 (unc-51-like kinase 3)
- Uqcc4 (ubiquinol-cytochrome c reductase complex assembly factor 4)
- Zfp26 (zinc finger protein 26)
- Zfp689 (zinc finger protein 689)
- Zfp799 (zinc finger protein 799)
- Zng1 (Zn regulated GTPase metalloprotein activator 1)

Weak evidence from HITS-CLIP, PMID 23142080 (6):
Ctbp2, Fam81a, Hinfp, Nectin4, Rnf185, Tfam

Weak evidence from HITS-CLIP, PMID 25083871 (6):
- Hmgxb4 (HMG box domain containing 4)
- Rdh1 (retinol dehydrogenase 1 (all trans))
- Dnajc27 (DnaJ heat shock protein family (Hsp40) member C27)
- Slc30a7 (solute carrier family 30 (zinc transporter), member 7)
- Ccnd2 (cyclin D2)
- Exoc8 (exocyst complex component 8)
